EC 2.7.11.15: beta-adrenergic-receptor kinase (BRENDA) (part 3 of 7)

Touhara, K. Binding of multiple ligands to pleckstrin homology domain regulates membrane translocation and enzyme activity of beta-adrenergic receptor kinase (1997), FEBS Lett., 417, 243-248.
Organisms: Bos taurus
Substrates and products: ATP + beta-adrenergic receptor -> ADP + phospho-beta-adrenergic receptor (specifically phosphorylates the agonist-occupied form of the receptor); role of the PH domain, ligand binding characteristics of the PH domain, distinct role for each ligand, i.e. betagamma subunits of G proteins and phosphatidylinositol 4,5-bisphosphate, in enzyme-mediated receptor phosphorylation
Cofactors: ATP
Activators (+): G protein betagamma-subunit (requirement, binding plays an important role in specifically targeting the enzyme complex to its receptor substrate)
Inhibitors (-): peptide (synthetic peptides derived from the receptor intracellular loop inhibit)
Localisation: membrane (the PH domain ligands betagamma subunits of G proteins and phosphatidylinositol 4,5-bisphosphate affect membrane localization of enzyme, simultaneous presence of both ligands is required for effective membrane localization, cooperative binding of the ligands, membrane translocation)
Temperature optimum: 30 °C (assay at)
Cloning: beta-ARK expression in SF9 cells
Purification: recombinant beta-ARK expressed in Sf9 cells

Ungerer, M.; Kessebohm, K.; Kronsbein, K.; Lohse, M.J.; Richardt, G. Activation of beta-adrenergic receptor kinase during myocardial ischemia (1996), Circ. Res., 79, 455-460.
Organisms: Rattus norvegicus
Protein: male Wistar rats; beta-ARK 1
Natural substrates and products: ATP + beta-adrenergic receptor -> ADP + phospho-beta-adrenergic receptor (specifically phosphorylates and inactivates beta-AR after stimulation by receptor agonists, facilitating the binding of the inhibitor protein beta-arrestin to the receptor, during myocardial ischemia the membrane activity of beta-ARK is increased)
Substrates and products: ATP + beta-adrenergic receptor -> ADP + phospho-beta-adrenergic receptor (specifically phosphorylates the agonist-occupied form of the receptor); ATP + rhodopsin -> ADP + phosphorhodopsin (light-dependent, actual substrate: light-bleached rhodopsin); ATP + rhodopsin -> ADP + phosphorhodopsin (in form of bovine rod outer segments)
Cofactors: ATP
Activators (+): myocardial ischemia: beta-ARK is activated, rapid induction of beta-ARK 1 activity in membranes, presumably caused by the release of the receptor agonist noradrenaline
Inhibitors (-): heparin (specific inhibitor, 1 mM/l: almost complete inhibition of rhodopsin phosphorylation); not inhibited by staurosporine
Localisation: cytosol (cardiac, total cytosolic activity amount to values almost 3times those of membrane activity, during myocardial ischemia the membrane activity of beta-ARK is increased, but the cytosolic activity is not altered); membrane (cardiac, total cytosolic activity amount to values almost 3times those of membrane activity, during myocardial ischemia the membrane activity of beta-ARK is increased, but the cytosolic activity is not altered)
Source tissue: heart (during myocardial ischemia the membrane activity of beta-ARK is increased)

Haske, T.N.; DeBlasi, A.; LeVine, H. An intact N terminus of the gamma subunit is required for the Gbetagamma stimulation of rhodopsin phosphorylation by human beta-adrenergic receptor kinase-1 but not for kinase binding (1996), J. Biol. Chem., 271, 2941-2948.
Organisms: Homo sapiens
Protein: recombinant beta-ARK 1 holoenzyme
Substrates and products: ATP + beta-adrenergic receptor -> ADP + phospho-beta-adrenergic receptor; ATP + rhodopsin -> ADP + phosphorhodopsin (in form of bovine rod outer segments); ATP + RRREEEEESAAA -> ?
Cofactors: ATP
Activators (+): G protein betagamma-subunit (from brain, stimulates the phosphorylation of rhodopsin, but not of the peptide RRREEEEESAAA, an intact N-terminus of the gamma subunit is required for stimulation, but not for kinase binding, endoprotease Lys-C blocks stimulation, Gbetagamma binds to the C-terminal region of beta-ARK containing the pleckstrin homology domain, role of the G protein gamma-subunit)
Temperature optimum: 30 °C (assay at)
Cloning: DNAs encoding the C-terminal domains Gly556-Ser670 and Pro466-Leu689 are cloned and expressed in Escherichia coli
Purification: recombinant beta-ARK 1, expressed in Sf9 cells

Murga, C.; Ruiz-Gomez, A.; Garcia-Higuera, I.; Kim, C.M.; Benovic, J.L.; Mayor, F.Jr. High affinity binding of beta-adrenergic receptor kinase to microsomal membranes. Modulation of the activity of bound kinase by heterotrimeric G protein activation (1996), J. Biol. Chem., 271, 985-994.
Organisms: Bos taurus
Protein: beta-ARK 1
Natural substrates and products: ATP + beta-adrenergic receptor -> ADP + phospho-beta-adrenergic receptor (desensitization of beta-adrenergic receptor); ATP + beta-adrenergic receptor -> ADP + phospho-beta-adrenergic receptor (agonist-occupied form of the receptor); beta-ARK activity is regulated by endogenous G proteins in different intracellular locations
Substrates and products: ATP + beta-adrenergic receptor -> ADP + phospho-beta-adrenergic receptor (specifically phosphorylates the agonist-occupied form of the receptor); ATP + rhodopsin -> ADP + phosphorhodopsin (light-dependent, actual substrate: light-bleached rhodopsin); ATP + rhodopsin -> ADP + phosphorhodopsin (in form of bovine rod outer segments); ATP + RRREEEEESAAA -> ?; beta-ARK interacts rapidly with a high affinity binding site present in salt-stripped rat liver microsomal membranes, modulation of binding of enzyme; phosphorylates G protein coupled receptors in an agonist-dependent manner
Cofactors: ATP
Metals and ions: Mg2+ (increases binding of beta-ARK to microsomal membranes); Mn2+ (Mn2+ can partially substitute Mg2+ in increasing the binding of beta-ARK to microsomal membranes)
Activators (+): AlF4- (enhances beta-ARK activity upon stimulation of heterotrimeric G proteins); G protein betagamma-subunit (activates, binding domain is localized to the C-terminal region of beta-ARK); mastoparan/guanosine 5'-(3-O-thio)triphosphate (enhances beta-ARK activity upon stimulation of heterotrimeric G proteins)
Inhibitors (-): heparin; marked inhibition of rhodopsin or synthetic peptide phosphorylation in the presence of increasing amounts of microsomal membranes, bound enzyme is less able to interact with its substrate
Localisation: microsome (associates with intracellular microsomal membranes, mechanism, modulation of binding of enzyme, main determinants of binding appear to be localized to an 60 amino acid residue stretch, residues 88 to 145, G protein betagamma subunits are not the main anchor in the membranes); complex modulation of the subcellular distribution of beta-ARK; plasma membrane (soluble enzyme, that transiently translocates to the plasma membrane); soluble (soluble enzyme, that transiently translocates to the plasma membrane)
pH optimum: 7.5 (assay at)
Temperature optimum: 30 °C (assay at)
Cloning: beta-ARK 1 is cloned and expressed in SF9 cells using the baculovirus expression system; cloning of GST-beta-ARK fusion proteins and expression in Escherichia coli AG1
Purification: recombinant beta-ARK 1 expressed in Sf9 cells

Jaber, M.; Koch, W.J.; Rockman, H.; Smith, B.; Bond, R.A.; Sulik, K.K.; Ross, J. Jr.; Lefkowitz, R.J.; Caron, M.G.; Giros, B. Essential role of beta-adrenergic receptor kinase 1 in cardiac development and function (1996), Proc. Natl. Acad. Sci. USA, 93, 12974-12979.
Organisms: Mus musculus
Protein: beta-ARK 1
Natural substrates and products: involved in the regulation of G protein-coupled receptor function, beta-ARK 1 appears to be the predominant GRK in early embryogenesis and plays a fundamental role in cardiac development, enzyme participates in intracellular signal transduction mechanisms, which regulate cardiogenesis
Substrates and products: ATP + beta-adrenergic receptor -> ADP + phospho-beta-adrenergic receptor; ATP + rhodopsin -> ADP + phosphorhodopsin (light-dependent, actual substrate: light-bleached rhodopsin); ATP + rhodopsin -> ADP + phosphorhodopsin (in form of bovine rod outer segments)
Cofactors: ATP
Activators (+): G protein betagamma-subunit (required for maximum activity, targets beta-ARK 1 to the membrane, which presumably facilitates the precise orchestration of phosphorylation of only activated receptors)
Localisation: membrane (G protein betagamma-subunit targets beta-ARK 1 to the membrane)
Source tissue: embryo (whole embryo extract); heart (adult heart)
Molecular weight: 80000 Da (Western blot analysis)
Cloning: cloning and disruption of the beta-ARK 1 gene by homologous recombination, effects of gene disruption on the embryos; studies with beta-ARK 1 knockout mice

Onorato, J.J.; Gillis, M.E.; Liu, Y.; Benovic, J.L.; Ruoho, A.E. The beta-adrenergic receptor kinase (GRK2) is regulated by phospholipids (1995), J. Biol. Chem., 270, 21346-21353.
Organisms: Bos taurus
Protein: beta-ARK 1
Natural substrates and products: ATP + beta-adrenergic receptor -> ADP + phospho-beta-adrenergic receptor (agonist-occupied form of the receptor); ATP + beta-adrenergic receptor -> ADP + phospho-beta-adrenergic receptor (involved in homologous desensitization of beta-adrenergic receptor)
Substrates and products: ATP + beta-adrenergic receptor -> ADP + phospho-beta-adrenergic receptor (beta2-adrenergic receptor); ATP + beta-adrenergic receptor -> ADP + phospho-beta-adrenergic receptor (specifically phosphorylates the agonist-occupied form of the receptor); ATP + beta-adrenergic receptor -> ADP + phospho-beta-adrenergic receptor (incorporation of up to 5 mol phosphate/mol receptor); ATP + beta-adrenergic receptor -> ADP + phospho-beta-adrenergic receptor (beta-AR from hamster lung); ATP + RRREEEEESAAA -> ? (nonreceptor peptide substrate)
Cofactors: ATP
Activators (+): beta2-adrenergic receptor (interaction of beta-ARK 1 with the agonist-occupied receptor activates); cardiolipin (activates, phosphorylation of beta2-AR); G protein betagamma-subunit; isoproterenol (stimulates); phosphatidic acid (activates, phosphorylation of beta2-AR); phosphatidylglycerol (activates, phosphorylation of beta2-AR); phosphatidylinositol (activates, phosphorylation of beta2-AR, 6fold activation of phosphorylation of RRREEEEESAAA); phosphatidylserine (activates, phosphorylation of beta2-AR); Phospholipid (required for phosphorylation of beta2-AR, activation is associated with a conformational change in beta-ARK 1, acidic phospholipid specificity, not activated by phosphatidylinositol 4,5-diphosphate, direct regulation of beta-ARK 1 activity by phospholipids)
Inhibitors (-): heparin (potent inhibitor of beta-ARK 1); phosphatidylinositol 4,5-bisphosphate (inhibits receptor phosphorylation, causes membrane association, 30% inhibition of phosphorylation of RRREEEEESAAA)
KM: 1.34 mM for RRREEEEESAAA (pH 7.4, 30°C, recombinant beta-ARK 1)
Post-translational modification: no autophosphorylation of beta-ARK 1
Molecular weight: 80000 Da (Western blot analysis)
pH optimum: 7.4 (assay at)
Temperature optimum: 30 °C (assay at)
Cloning: beta-ARK 1 is cloned and expressed in SF9 cells using the baculovirus expression system
Purification: recombinant beta-ARK 1 expressed in Sf9 cells

Lodowski, D.T.; Barnhill, J.F.; Pitcher, J.A.; Capel, W.D.; Lefkowitz, R.J.; Tesmer, J.J. Purification, crystallization and preliminary X-ray diffraction studies of a complex between G protein-coupled receptor kinase 2 and Gbeta1gamma2 (2003), Acta Crystallogr. Sect. D, 59, 936-939.
Organisms: Bos taurus
Cofactors: ATP
Metals and ions: Mg2+
Activators (+): G protein (GRK2 binds G protein beta1gamma2 subunits, binding structure, no correct complex formation with recombinant Gbetagamma mutant C68S lacking the isoprenylation site, overview)
Inhibitors (-): EDTA
Localisation: membrane (associated, GRK2 in complex with G protein beta1gamma2 subunits)
Subunits: x * 80000, recombinant GRK2, gel filtration and SDS-PAGE; GRK2 consists of 3 modular domains: a predominantly N-terminal RGS homology domain, a central protein kinase domain, and a C-terminal pleckstrin homology domain, domain functions, overview
Molecular weight: 80000 Da (x * 80000, recombinant GRK2, gel filtration and SDS-PAGE)
Crystal structure: purified recombinant GRK2 in complex with purified recombinant bovine G protein beta1gamma2 subunits, two-dimensional hanging drop vapor diffusion method screen, 0.001 ml protein solution containing 5-20% PEG3350 versus pH 5.0-7.5, 1 M NaCl, 12 mg/ml protein, mixed with 0.001 ml of well solution containing 0.1 M MES, pH 5.25, 0.2 M NaCl, 1 mM inositol-3,4,5-trisphosphate, 5 mM MgCl2, and 6.9-7.8% PEG3350, versus 1 ml of well solution, inositol-3,4,5-trisphosphate can be substituted by EDTA and phosphatidylserine, both crystal types diffract differently but show identical unit-cell parameters, X-ray diffraction structure determination and analysis at 3.2 A resolution, Cu Kalpha radiation
Cloning: co-overexpression of GRK2 and His6-tagged G protein beta1gamma2 subunits in Spodoptera frugiperda Sf9 cells using the baculovirus infection system
Purification: recombinant GRK2 from Spodoptera frugiperda Sf9 cells to near homogeneity by ultracentrifugation, 3 steps of cation exchange chromatography, heparin affinity chromatography, another ion exchange chromatography step, and gel filtration, the recombinant His6-tagged G protein beta1gamma2 subunits by solubilization from membranes, Ni2+ affinity and ion exchange chromatography, and gel filtration
Renaturation: reconstitution of the GRK2-G protein beta1gamma2 subunits complex by mixing in a 2:3 ratio
Names used: G protein-coupled receptor kinase 2; GRK2

Wang, L.; Liu, S.; Quarles, L.D.; Spurney, R.F. Targeted overexpression of G protein-coupled receptor kinase-2 in osteoblasts promotes bone loss (2005), Am. J. Physiol., 288, E826-834.
Organisms: Bos taurus
Variants: targeted tissue-specific overexpression of GRK2 in mouse osteoblasts attenuates parathyroid hormone receptor PTH signaling, and promotes bone loss with decreased osteoclastic activity and decreased osteoblasts and trabecular bone, equal effects in female and male mice, overview
Cloning: functional GRK2 overexpression in transgenic mice, tissue-specific transgenic mRNA expression analysis, tissue-specific overexpression of GRK2 in mouse osteoblasts by usage of the osteocalcin gene-2 promoter
Names used: G protein-coupled receptor kinase-2; GRK2

Fan, S.; Schneider, L.E. The role of maternal and zygotic Gprk2 expression in Drosophila development (2003), Biochem. Biophys. Res. Commun., 301, 127-135.
Organisms: Drosophila melanogaster
Natural substrates and products: GRK2 expression plays a role in the fly development, GRK2 expression is required in the germline for proper formation of the anterior egg structures, egg hatching, and for early and late embryogenesis
Source tissue: GRK2 expression analysis in different developmental stages, the expression is required in the germline
Variants: isolated mutant grk26936 shows developmental defects throughout the life cycle of the fly, phenotype overview, construction of several transgenic flies expressing grk2 under control of the hsp70 or germline-specific promoter, analysis of germline mosaic
Names used: G protein-coupled receptor kinase 2; GRK2

Lodowski, D.T.; Barnhill, J.F.; Pyskadlo, R.M.; Ghirlando, R.; Sterne-Marr, R.; Tesmer, J.J. The role of Gbetagamma and domain interfaces in the activation of G protein-coupled receptor kinase 2 (2005), Biochemistry, 44, 6958-6970.
Organisms: Bos taurus
Protein: GRK2 (P21146)
Natural substrates and products: ATP + G protein-coupled receptor -> ADP + phosphorylated G protein-coupled receptor (GRK2 performs desensitization of the ligand-activated receptor by phosphorylation)
Substrates and products: ATP + G protein-coupled receptor -> ADP + phosphorylated G protein-coupled receptor; ATP + rhodopsin -> ADP + phosphorylated rhodopsin (dark-adapted and light-activated rhodopsin in urea-washed rod outer segment membranes)
Cofactors: ATP
Metals and ions: Mg2+
Activators (+): Gbetagamma subunits (required for activity on G protein-coupled receptors, binding via enzyme C-terminal pleckstrin homology domain, binding does not induce large domain rearrangements, but small rotations of the enzyme domains, the domain interfaces remain intact upon GRK2 activation, structure analysis of GRK2 in complex with G protein beta1gamma2 subunits, overview)
Localisation: membrane (associated, GRK2 in complex with G protein beta1gamma2 subunits)
Post-translational modification: phosphoprotein (GRK2 is phosphorylated by MAP kinase at S670)
Variants: E520A (site-directed mutagenesis, very low recombinant expression level, mutant GRK2 shows a dramatic loss of activity with rhodopsin as substrate); E96A (site-directed mutagenesis, slightly increased recombinant expression level compared to the wild-type GRK2, mutant GRK2 shows activity with rhodopsin as substrate similar to the wild-type enzyme); P638D (site-directed mutagenesis, RH-PH domain interface residue mutant, 40% reduced recombinant expression level compared to the wild-type GRK2, mutant GRK2 shows 15% of wild-type activity with rhodopsin as substrate); R516A (site-directed mutagenesis, 60% reduced recombinant expression level compared to the wild-type GRK2, mutant GRK2 shows slightly reduced activity with rhodopsin as substrate); S670A (site-directed mutagenesis, the MAP kinase phosphorylation site S670 is eliminated in the GRK2 mutant enzyme); V42E (site-directed mutagenesis, RH-PH domain interface residue mutant, 60% reduced recombinant expression level compared to the wild-type GRK2, mutant GRK2 shows 25% of wild-type activity with rhodopsin as substrate); Y46A (site-directed mutagenesis, RH-PH domain interface residue mutant, 80% reduced recombinant expression level compared to the wild-type GRK2, mutant GRK2 shows 50% of wild-type activity with rhodopsin as substrate)
Subunits: GRK2 consists of 3 modular domains: a predominantly N-terminal RGS homology domain, a central protein kinase domain, and a C-terminal pleckstrin homology domain, the interfaces of the domains are important for stability, and enzyme expression and activity, and remain intact upon GRK2 activation, structure analysis of GRK2 in complex with G protein beta1gamma2 subunits, overview
Molecular weight: equilibrium sedimentation measurements on GRK2-Gbetagamma complexes, overview
pH optimum: 7.5 (assay at)
Temperature optimum: 30 °C (assay at)
Crystal structure: purified recombinant GRK2 S670A mutant, hanging drop vapour diffusion method, 4°C, 0.002 ml protein solution containing 15 mg/ml GRK2, 20 mM HEPES, pH 8.0, 0.2 M NaCl, and 2 mM DTT, mixed with 0.002 ml well solution containing 0.1 M HEPES, pH 7.5-8.0, 1 M NaCl, 1 M urea, 10-40 mM phosphoserine, pH 7.0, 5% v/v glycerol, and 9.5-11.5% PEG 8000, 2-3 weeks, X-ray diffraction structure determination and analysis at 4.5 A resolution
Cloning: co-overexpression of GRK2 mutants and G protein beta1gamma2 subunits in Spodoptera frugiperda Sf9 cells using the baculovirus infection system, and in COS-1 cells
Names used: G protein-coupled receptor kinase 2; GRK2

Ghadessy, R.S.; Willets, J.M.; Kelly, E. G protein-coupled receptor kinase 6 (GRK6) selectively regulates endogenous secretin receptor responsiveness in NG108-15 cells (2003), Br. J. Pharmacol., 138, 660-670.
Organisms: Bos taurus
Natural substrates and products: GRK2 is involved in A2 adenosine receptor response to agonists
Variants: transient overexpression of wild-type GRK2 in NG108-15 mouse neuroblastoma x rat glioma hybrid cells leads to selective inhibition of A2 adenosine receptor responsiveness, but does not affect secretin-stimulated cyclic AMP accumulation
Cloning: transient overexpression of wild-type GRK2 in NG108-15 mouse neuroblastoma x rat glioma hybrid cells
Names used: G protein-coupled receptor kinase 2; GRK2

Penela, P.; Ribas, C.; Mayor, F. Mechanisms of regulation of the expression and function of G protein-coupled receptor kinases (2003), Cell. Signal., 15, 973-981.
Organisms: Homo sapiens, Mus musculus, Rattus norvegicus
Reaction and mechanism: ATP + [beta-adrenergic receptor] = ADP + phospho-[beta-adrenergic receptor] (regulation mechanism) [Mus musculus, Homo sapiens, Rattus norvegicus]
Natural substrates and products: ATP + G protein-coupled receptor -> ADP + phosphorylated G protein-coupled receptor (regulation mechanism of GRK2, overview, regulation by phosphorylation at specific sites via distinct specific kinases, overview) [Mus musculus, Homo sapiens, Rattus norvegicus]; GRKs are involved in diverse physiological processes and pathologies, overview [Mus musculus, Homo sapiens, Rattus norvegicus]
Substrates and products: ATP + G protein-coupled receptor -> ADP + phosphorylated G protein-coupled receptor [Mus musculus, Homo sapiens, Rattus norvegicus]; GRK2 functionally ineracts with clathrin, phosphoinositol 3-phosphate kinase-gamma, and G protein-coupled receptor kinase interacting protein, GIT [Mus musculus, Homo sapiens]; GRK2 functionally ineracts with clathrin, phosphoinositol 3-phosphate kinase-gamma, and GIT [Rattus norvegicus]
Cofactors: ATP [Mus musculus, Homo sapiens, Rattus norvegicus]
Metals and ions: Ca2+ (inhibits GRK2) [Mus musculus, Homo sapiens, Rattus norvegicus]
Activators (+): G protein (binding and modulation of GRK2 and GRK3, Gbetagamma subunits bind GRK2 required for lipid association and G protein-coupled receptor phosphorylation and are released afterwards) [Mus musculus, Homo sapiens, Rattus norvegicus]; phosphorylation by c-Src activates GRK2 [Mus musculus, Homo sapiens, Rattus norvegicus]; phosphatidylinositol 4,5-bisphosphate (binding of GRK2 and GRK3 via their pleckstrin homology domains, activate the phosphorylation activity) [Mus musculus, Homo sapiens, Rattus norvegicus]; phosphatidylserine (binding of GRK2 and GRK3 via their pleckstrin homology domains, activate the phosphorylation activity) [Mus musculus, Homo sapiens, Rattus norvegicus]
Inhibitors (-): actinin (inhibits GRK2) [Homo sapiens, Mus musculus, Rattus norvegicus]; Ca2+ (inhibits GRK2) [Rattus norvegicus]; Calmodulin (inhibits GRK2) [Homo sapiens, Mus musculus, Rattus norvegicus]; caveolin (microsomal anchor protein, inhibits GRK2) [Homo sapiens, Mus musculus, Rattus norvegicus]; phosphorylation by ERK1/2 inhibits GRK2 [Homo sapiens, Mus musculus, Rattus norvegicus]
Localisation: cytoplasm (GRK2 and GRK3) [Mus musculus, Homo sapiens, Rattus norvegicus]; plasma membrane (GRK2 and GRK3, transient translocation upon G protein-coupled receptor activation) [Mus musculus, Homo sapiens, Rattus norvegicus]
Source tissue: heart [Mus musculus, Homo sapiens, Rattus norvegicus]; GRK2 and GRK3 are expressed in a wide variety of tissues, expression patterns, overview [Mus musculus, Homo sapiens, Rattus norvegicus]; myelomonocytic leukemia cell (GRK2) [Mus musculus, Homo sapiens, Rattus norvegicus]; T-lymphocyte [Mus musculus, Homo sapiens, Rattus norvegicus]
Post-translational modification: mechanisms of regulation of GRK protein stability and degradation, e.g. via ubiquination or protease cleavage, overview [Rattus norvegicus]; mechanisms of regulation of GRK protein stability and degradation, e.g. via ubiquitination or protease cleavage, overview [Mus musculus, Homo sapiens]; phosphoprotein (GRK2 is phosphorylated by c-Src kinase, ERK1 and ERK2, protein kinase C, and PKA, overview) [Mus musculus, Homo sapiens, Rattus norvegicus]
Variants: construction of transgenic tissue specific or knockout mice [Mus musculus]
Subunits: betaARK subfamily multidomain structure, overview [Mus musculus, Homo sapiens, Rattus norvegicus]
Names used: betaARK1 [Mus musculus, Homo sapiens, Rattus norvegicus]; betaARK2 [Mus musculus, Homo sapiens, Rattus norvegicus]; G protein-coupled receptor kinase [Mus musculus, Homo sapiens, Rattus norvegicus]; GRK2 [Mus musculus, Homo sapiens, Rattus norvegicus]; GRK3 [Mus musculus, Homo sapiens, Rattus norvegicus]; enzymes belong to the GRK family, GRK2 and GRK3, i.e. betaARK1 and betaARK2, form the betaARK subfamily [Mus musculus, Homo sapiens, Rattus norvegicus]

Oyama, N.; Urasawa, K.; Kaneta, S.; Sakai, H.; Saito, T.; Takagi, C.; Yoshida, I.; Kitabatake, A.; Tsutsui, H. Chronic beta-adrenergic receptor stimulation enhances the expression of G-protein coupled receptor kinases, GRK2 and GRK5, in both the heart and peripheral lymphocytes (2005), Circ. J., 69, 987-990.
Organisms: Homo sapiens, Rattus norvegicus
Protein: male Wistar rats [Rattus norvegicus]
Source tissue: heart [Homo sapiens, Rattus norvegicus]; heart ventricle [Rattus norvegicus]; lymphocyte (peripheral) [Homo sapiens, Rattus norvegicus]; analysis of GRK2 expression rate and mRNA level in heart and lymphocytes by RT-PCR [Rattus norvegicus]
Application: diagnostics (GRK2 levels in heart and peripheral lymphocytes correlate well, therefore the lymphocytic enzyme level might be a very suitable marker for determination for the sympathetic drive to heart failure during clinical course and treatment of human congestive heart failure patients) [Homo sapiens]
Names used: G protein-coupled receptor kinase 2 [Homo sapiens, Rattus norvegicus]; GRK2 [Homo sapiens, Rattus norvegicus]

Williams, M.L.; Hata, J.A.; Schroder, J.; Rampersaud, E.; Petrofski, J.; Jakoi, A.; Milano, C.A.; Koch, W.J. Targeted beta-adrenergic receptor kinase (betaARK1) inhibition by gene transfer in failing human hearts (2004), Circulation, 109, 1590-1593.
Organisms: Homo sapiens
Natural substrates and products: betaARK1 inhibition improves beta-adrenergic signaling and contractile function in failing human myocytes
Inhibitors (-): betaARKct (the isolated C-terminal sequence of the enzyme acts as a peptide inhibitor)
Source tissue: heart; myocardium; myocyte (primary isolated from hearts of patients in the end-stage of heart failure undergoing heart transplantation)
Cloning: adenovirus-mediated gene transfer and expression of inhibitor betaARKct in primary myocytes isolated from hearts of patients in the end-stage of heart failure undergoing heart transplantation, betaARK1 activity is inhibited but beta-adrenergic signaling and contractile function are improved
Names used: beta-adrenergic receptor kinase; betaARK1

Luo, Z.; Akita, G.Y.; Date, T.; Treleaven, C.; Vincent, K.A.; Woodcock, D.; Cheng, S.H.; Gregory, R.J.; Jiang, C. Adenovirus-mediated expression of beta-adrenergic receptor kinase C-terminus reduces intimal hyperplasia and luminal stenosis of arteriovenous polytetrafluoroethylene grafts in pigs (2005), Circulation, 111, 1679-1684.
Organisms: Bos taurus
Variants: adenovirus-mediated expression of beta-adrenergic receptor kinase C-terminus reduces intimal hyperplasia and luminal stenosis of arteriovenous polytetrafluoroethylene grafts in pigs
Cloning: adenovirus-mediated expression of beta-adrenergic receptor kinase C-terminus in pigs in endothelial cells and smooth muscle cells, overview

Perrino, C.; Naga Prasad, S.V.; Schroder, J.N.; Hata, J.A.; Milano, C.; Rockman, H.A. Restoration of beta-adrenergic receptor signaling and contractile function in heart failure by disruption of the betaARK1/phosphoinositide 3-kinase complex (2005), Circulation, 111, 2579-2587.
Organisms: Mus musculus, Sus scrofa
Natural substrates and products: ATP + beta-adrenergic receptor -> ADP + phosphorylated beta-adrenergic receptor [Sus scrofa]; ATP + beta-adrenergic receptor -> ADP + phosphorylated beta-adrenergic receptor (betaARK1 is responsible for desensitization and down regulation of beta-adrenergic receptors) [Mus musculus]; adenovirus-mediated overexpression of phosphoinositide 3-kinase restore contractile function of cardiac myocytes isolated from failing hearts, the recombinant PIK replaces the endogenous PIK in the transgenic pigs, the endogenous PIK shows abnormally increased activity in complex with betaARK1, overview [Sus scrofa]; betaARK1 binds phosphoinositide 3-kinase, which is by this way targeted to agonist-stimulated beta-adrenergic receptors, where it regulates endocytosis, disruption of the betaARK1-PIK complex leads to restoration of beta-adrenergic receptor signaling and contractile function in heart failure, overview [Mus musculus]
Substrates and products: ATP + beta-adrenergic receptor -> ADP + phosphorylated beta-adrenergic receptor [Mus musculus]; betaARK1 interacts with recombinant phosphoinositide 3-kinase expressed in transgenic mice [Mus musculus]
Cofactors: ATP [Mus musculus, Sus scrofa]
Localisation: plasma membrane [Mus musculus, Sus scrofa]
Source tissue: heart [Mus musculus, Sus scrofa]; myocardium [Mus musculus, Sus scrofa]; myocyte (cardiac myocytes isolated from failing hearts) [Sus scrofa]
Names used: betaARK1 [Mus musculus, Sus scrofa]; betabeta-adrenergic receptor kinase 1 [Mus musculus, Sus scrofa]

Kageyama, K.; Hanada, K.; Moriyama, T.; Nigawara, T.; Sakihara, S.; Suda, T. G protein-coupled receptor kinase 2 involvement in desensitization of corticotropin-releasing factor (CRF) receptor type 1 by CRF in murine corticotrophs (2006), Endocrinology, 147, 441-450.
Organisms: Mus musculus, Rattus norvegicus
Protein: male Wistar rats [Rattus norvegicus]
Natural substrates and products: ATP + corticotropin-releasing factor receptor type 1 -> ADP + phosphorylated corticotropin-releasing factor receptor type 1 (i.e. CRFR1, phosphorylation leads to desensitization and downregulation of the receptor) [Mus musculus, Rattus norvegicus]
Substrates and products: ATP + corticotropin-releasing factor receptor type 1 -> ADP + phosphorylated corticotropin-releasing factor receptor type 1 [Mus musculus, Rattus norvegicus]
Cofactors: ATP [Mus musculus, Rattus norvegicus]
Activators (+): corticotropin-releasing factor (induces GRK2 expression in pituitary cells, suppressed by astressin, opposite effect compared to pituitary cells) [Mus musculus]
Inhibitors (-): corticotropin-releasing factor (reduces GRK2 expression in pituitary cells, suppressed by astressin, opposite effect compared to corticotroph tumor cells AtT20) [Mus musculus]
Source tissue: anterior pituitary gland (GRK2, no expression of GRK3) [Mus musculus]; anterior pituitary gland (no expression of GRK3) [Rattus norvegicus]; AtT-20 cell (corticotroph tumor cell line, GRK2, no expression of GRK3) [Mus musculus]; corticotropic cell (GRK2) [Mus musculus, Rattus norvegicus]
Cloning: expression of a dominant negative GRK2 mutant in AtT20 cells showing reduced CRFR1 desensitization [Mus musculus]
Names used: G protein-coupled receptor kinase 2 [Mus musculus, Rattus norvegicus]; GRK2 [Mus musculus, Rattus norvegicus]

Yoshida, N.; Haga, K.; Haga, T. Identification of sites of phosphorylation by G-protein-coupled receptor kinase 2 in beta-tubulin (2003), Eur. J. Biochem., 270, 1154-1163.
Organisms: Homo sapiens
Substrates and products: ATP + dephospho-beta-tubulin -> ADP + phosphorylated beta-tubulin (purified substrate from porcine brain or human GST-tagged protein recombinantly expressed in Escherichia coli, phosphorylation of betaI- and betaIII-tubulin at Thr409, Ser420, and, in betaIII-tubulin, also at Ser420 of the C-terminal outer surface of the substrate protein); ATP + phosducin -> ADP + phosphorylated phosducin; ATP + synuclein -> ADP + phosphorylated synuclein; GRK2 prefers acidic protein sequences for phosphorylation
Cofactors: ATP
Metals and ions: Mg2+
Localisation: microtubule
Stability: glycerol stabilizes
Cloning: expression of GRK2 in Spodoptera frugiperda Sf9 cells
Purification: recombinant GRK2 from insect Sf9 cells by ammonium sulfate fractionation, hydrophobic interaction and heparin affinity chromatography
Names used: G-protein-coupled receptor kinase 2; GRK2

Voigt, C.; Holzapfel, H.P.; Paschke, R. Decreased expression of G-protein coupled receptor kinase 2 in cold thyroid nodules (2005), Exp. Clin. Endocrinol. Diabetes, 113, 102-106.
Organisms: Homo sapiens
Natural substrates and products: ATP + [TSH receptor] -> ADP + [TSH receptor]phosphate (GRK2 and GRK3, receptor activation)
Substrates and products: ATP + [TSH receptor] -> ADP + [TSH receptor]phosphate (GRK2 and GRK3)
Cofactors: ATP
Localisation: cytosol; membrane
Source tissue: thyroid nodule (prepared without lymphocytic infiltrations in the tumor, GRKs expression patterns, low expression of GRK2, and high expression level of GRK3)
Names used: G-protein coupled receptor kinase 2; GRK2; GRK3